# GCH1-GCHFR complex

Organism: Rattus norvegicus
Source: CORUM
Cell line: liver
Purification: affinity chromatography technologies
Reference: PMID 8702680

In the presence of tetrahydrobiopterin (BH4) GCHFR binds to GTP cyclohydrolase 1 thus inhibiting GCH1 activity.

Subunits (2):
- Gchfr (GTP cyclohydrolase I feedback regulator): GTP cyclohydrolase 1 feedback regulatory protein
- Gch1 (GTP cyclohydrolase 1): GTP cyclohydrolase 1

Functions: tetrahydrobiopterin metabolic process
